The p53-MDM2 Boolean gene regulatory network
BoolFilter: an R package for estimation and identification of partially-observed Boolean dynamical systems. Levi D. Mcclenny, et al. BMC Bioinformatics. 2017;18:519. PMC5702079, Fig. 1

The p53-MDM2 Boolean gene regulatory network. The state of the system at time k is represented by a vector (ATM k,p53 k,WIP1 k,MDM2 k), where the subscript k indicates expression state at time k. The Boolean input u k=dna_dsb k at time k indicates the presence of DNA double strand breaks. Counter-clockwise from the top right: the activation/inhibition pathway diagram, transition diagrams corresponding to a constant inputs dna_dsb k≡0 (no stress) and dna_dsb k≡1 (DNA damage), and Boolean equations that describe the state transitions

Possible Homo sapiens genes, matched automatically to the figure's text: ATM, MDM2, PPM1D, KIR2DL1, TP53
